Curated chemical-gene interactions, Comparative Toxicogenomics Database
Organism: Ovis aries

Interactions in context:
- the compound inhibits the reaction [[Molybdenum co-treated with Cadmium Chloride] results in increased expression of CASP1 mRNA] (PMID 37385403)
- the compound inhibits the reaction [[Molybdenum co-treated with Cadmium Chloride] results in increased expression of CASP1 protein] (PMID 37385403)
- the compound inhibits the reaction [[Molybdenum co-treated with Cadmium Chloride] results in increased expression of EIF2AK3 mRNA] (PMID 37385403)
- the compound inhibits the reaction [[Molybdenum co-treated with Cadmium Chloride] results in increased expression of ERO1A mRNA] (PMID 37385403)
- the compound inhibits the reaction [[Molybdenum co-treated with Cadmium Chloride] results in decreased expression of ERP44 mRNA] (PMID 37385403)
- the compound inhibits the reaction [[Molybdenum co-treated with Cadmium Chloride] results in increased expression of HSPA5 mRNA] (PMID 37385403)
- the compound inhibits the reaction [[Molybdenum co-treated with Cadmium Chloride] results in increased expression of HSPA5 protein] (PMID 37385403)
- the compound inhibits the reaction [[Molybdenum co-treated with Cadmium Chloride] results in increased expression of IL1B mRNA] (PMID 37385403)
- the compound inhibits the reaction [[Molybdenum co-treated with Cadmium Chloride] results in increased expression of IL6 mRNA] (PMID 37385403)
- the compound inhibits the reaction [[Molybdenum co-treated with Cadmium Chloride] results in increased expression of IL6 protein] (PMID 37385403)
- the compound inhibits the reaction [[Molybdenum co-treated with Cadmium Chloride] results in increased expression of ITPR1 mRNA] (PMID 37385403)
- the compound inhibits the reaction [[Molybdenum co-treated with Cadmium Chloride] results in increased expression of ITPR1 protein] (PMID 37385403)
- the compound inhibits the reaction [[Molybdenum co-treated with Cadmium Chloride] results in increased secretion of LDHA protein] (PMID 37385403)
- the compound inhibits the reaction [[Molybdenum co-treated with Cadmium Chloride] results in decreased expression of MFN1 mRNA] (PMID 37385403)
- the compound inhibits the reaction [[Molybdenum co-treated with Cadmium Chloride] results in decreased expression of MFN2 mRNA] (PMID 37385403)
- the compound inhibits the reaction [[Molybdenum co-treated with Cadmium Chloride] results in increased expression of NLRP3 mRNA] (PMID 37385403)
- the compound inhibits the reaction [[Molybdenum co-treated with Cadmium Chloride] results in increased expression of NLRP3 protein] (PMID 37385403)
- the compound inhibits the reaction [[Molybdenum co-treated with Cadmium Chloride] results in increased expression of TNF mRNA] (PMID 37385403)
- the compound inhibits the reaction [[Molybdenum co-treated with Cadmium Chloride] results in increased expression of VDAC1 mRNA] (PMID 37385403)
- the compound inhibits the reaction [[Molybdenum co-treated with Cadmium Chloride] results in increased expression of VDAC1 protein] (PMID 37385403)

Effects on cell and tissue processes:
- the compound inhibits the reaction [[Molybdenum co-treated with Cadmium Chloride] affects mitochondria-associated endoplasmic reticulum membrane], in Hepatocytes (PMID 37385403)
- the compound inhibits the reaction [[Molybdenum co-treated with Cadmium Chloride] results in increased positive regulation of nitric oxide biosynthetic process], in Hepatocytes (PMID 37385403)
- the compound inhibits the reaction [[Molybdenum co-treated with Cadmium Chloride] results in increased positive regulation of NLRP3 inflammasome complex assembly], in Hepatocytes (PMID 37385403)

Compound: 2-aminoethyl diphenylborinate (MeSH C538758)
